Reactions and enzymes of one metabolic pathway
1. UDP-N-acetyl-alpha-D-glucosamine = UDP-N-acetyl-alpha-D-mannosamine
   enzyme: UDP-N-acetylglucosamine 2-epimerase (non-hydrolysing) (EC 5.1.3.14) [Escherichia coli K-12 wecB; Bacillus subtilis subsp. subtilis str. 168 mnaA]
   note: possibly intermediate (2-acetamido-D-glucal); natural substrates
   ids: KEGG R00420; MetaCyc UDPGLCNACEPIM-RXN; SABIO-RK 875; BRENDA BR189
2. UDP-N-acetyl-alpha-D-glucosamine + ditrans,octacis-undecaprenyl phosphate = UMP + N-acetyl-alpha-D-glucosaminyl-diphospho-ditrans,octacis-undecaprenol
   enzyme: UDP-N-acetylglucosamine-undecaprenyl-phosphate N-acetylglucosaminephosphotransferase (EC 2.7.8.33) [Escherichia coli K-12 wecA; Bacillus subtilis subsp. subtilis str. 168 tagO]
   note: natural substrates
   ids: KEGG R08856; MetaCyc GLCNACPTRANS-RXN; BRENDA BR49478
3. UDP-alpha-D-galactofuranose + alpha-D-GlcNAc-PP-Und = beta-D-Galf-(1rarr3)-alpha-D-GlcNAc-PP-undecaprenol + UDP + H+
   enzyme:  (EC 2.4.1)
   note: natural substrates
   ids: MetaCyc RXN-21874
4. UDP-alpha-D-galactofuranose + alpha-D-Gal-(1rarr3)-beta-D-ManNAc-(1rarr6)-beta-D-Galf-(1rarr3)-alpha-D-GlcNAc-PP-Und = UDP + alpha-D-Galf-(1rarr4)-alpha-D-Gal-(1rarr3)-beta-D-ManNAc-(1rarr6)-beta-D-Galf-(1rarr3)-alpha-D-GlcNAc-PP-Und + H+
   enzyme:  (EC 2.4.1)
   note: natural substrates
   ids: MetaCyc RXN-21878
5. UDP-alpha-D-galactose + beta-D-ManNAc-(1rarr6)-beta-D-Galf-(1rarr3)-alpha-D-GlcNAc-PP-Und = UDP + alpha-D-Gal-(1rarr3)-beta-D-ManNAc-(1rarr6)-beta-D-Galf-(1rarr3)-alpha-D-GlcNAc-PP-Und + H+
   enzyme:  (EC 2.4.1)
   note: natural substrates
   ids: MetaCyc RXN-21877
6. UDP-N-acetyl-alpha-D-mannosamine + beta-D-Galf-(1rarr3)-alpha-D-GlcNAc-PP-undecaprenol = UDP + beta-D-ManNAc-(1rarr6)-beta-D-Galf-(1rarr3)-alpha-D-GlcNAc-PP-Und + H+
   enzyme:  (EC 2.4.1)
   note: natural substrates
   ids: MetaCyc RXN-21876
7. alpha-D-Galf-(1rarr4)-alpha-D-Gal-(1rarr3)-beta-D-ManNAc-(1rarr6)-beta-D-Galf-(1rarr3)-alpha-D-GlcNAc-PP-Und = Escherichia coli serotype O:85 O antigen + di-trans,octa-cis-undecaprenyl diphosphate + H+
   enzyme:  (EC 2.4.99)
   note: natural substrates, protein
   ids: MetaCyc RXN-22067
8. alpha-D-Galf-(1rarr4)-alpha-D-Gal-(1rarr3)-beta-D-ManNAc-(1rarr6)-beta-D-Galf-(1rarr3)-alpha-D-GlcNAc-PP-Und + H+ = alpha-D-Galf-(1rarr4)-alpha-D-Gal-(1rarr3)-beta-D-ManNAc-(1rarr6)-beta-D-Galf-(1rarr3)-alpha-D-GlcNAc-PP-Und + H+
   enzyme: no enzyme assigned
   note: natural substrates
   ids: MetaCyc TRANS-RXN-440
Gene names in square brackets are Swiss-Prot proteins with that EC number.

Pathway: Escherichia coli serotype O:85/Salmonella enterica serotype O:17 O antigen biosynthesis (MetaCyc pathway; reactions matched in BKMS-react)